beta-Alanine metabolism in Rothia mucilaginosa ATCC 25296
Subsystem of iRM23NL: Genome-scale metabolic model of Rothia mucilaginosa DSM20746 (BioModels MODEL2310240001), a genome-scale metabolic model of Rothia mucilaginosa ATCC 25296. It holds 2 reactions and 1 gene.

- L-Aspartate + H+ => Beta-Alanine + CO2 in the cytosol. Aspartate 1-decarboxylase (EC 4.1.1.11, 4.1.1.15), no gene assigned.
- Beta-Alanine + ATP + (R)-Pantoate => AMP + H+ + (R)-Pantothenate + Diphosphate in the cytosol. Pantothenate synthase (EC 6.3.2.1), encoded by panC [ROTMU0001_RS00955].